Genes coding for components involved in ribosome assembly

Organism: Plasmodium falciparum 3D7
Source: Malaria Parasite Metabolic Pathways (MPMP)

Category: Genetic Information Processing > Translation

Proteins in the map:
- PF3D7_1407100: rRNA 2'-O-methyltransferase fibrillarin, putative
- PF3D7_1250000: rRNA-processing protein fcf2, putative
- PF3D7_1008800: nucleolar protein 5, putative
- PF3D7_0720100: pre-rRNA-processing protein ESF2, putative
- PF3D7_1118500: nucleolar protein 56, putative
- PF3D7_1123900: 13 kda ribonucleoprotein-associated protein, putative
- PF3D7_1433000: H/ACA ribonucleoprotein complex subunit 3, putative
- PF3D7_1309500: H/ACA ribonucleoprotein complex subunit 1, putative
- PF3D7_1417500: H/ACA ribonucleoprotein complex subunit 4, putative
- PF3D7_0822300: small nuclear ribonucleoprotein G, putative
- PF3D7_1217200: multiple rna-binding domain-containing protein 1
- PF3D7_1333600: U3 small nucleolar RNA-associated protein 4, putative
- PF3D7_1357700
- PF3D7_0722600: U3 small nucleolar RNA-associated protein 7, putative
- PF3D7_0106700: small ribosomal subunit assembling AARP2 protein asparagine and aspartate rich protein 2
- PF3D7_1404500: rRNA biogenesis protein RRP5, putative
- PF3D7_1009200: ribonuclease, putative
- PF3D7_1461200: U3 small nucleolar ribonucleoprotein protein IMP3, putative
- PF3D7_0818800
- PF3D7_1358100: sas10 domain-containing protein, putative
- PF3D7_1027100: U3 small nucleolar ribonucleoprotein protein MPP10, putative
- PF3D7_1302700: ATP-dependent RNA helicase dhr1, putative
- PF3D7_0422700
- PF3D7_1206200: eukaryotic translation initiation factor 3 subunit C, putative
- PF3D7_1021500: ATP-dependent RNA helicase ROK1, putative
- PF3D7_0801500: nucleolar protein 10, putative
- PF3D7_0218400: ATPdependent RNA helicase ddx47, putative
- PF3D7_1332700: ATP-dependent RNA helicase DBP8, putative
- PF3D7_1418900: ATP-dependent RNA helicase DBP4, putative
- PF3D7_1307100: U3 small nucleolar RNA-associated protein 6, putative
- PF3D7_1247900: U3 small nucleolar RNA-associated protein 11, putative
- PF3D7_0510800: WD repeat-containing protein, putative
- PF3D7_1225500: small subunit rRNA processing factor, putative
- PF3D7_0409200
- PF3D7_1448000: U3 small nucleolar RNA-associated protein 12, putative
- PF3D7_0821500: ribosomal RNA small subunit methyltransferase NEP1, putative
- PF3D7_1020700: histone acetyltransferase, putative
- PF3D7_0208200
- PF3D7_1359400: Cugbp Elav-like family member 1
- PF3D7_0802300: periodic tryptophan protein 2, putative
- PF3D7_1471000: RNA 3'-terminal phosphate cyclase-like protein, putative
- PF3D7_0527900
- PF3D7_1013100: U3 small nucleolar RNA-associated protein 13, putative
- PF3D7_0921800: ribosome production factor 1, putative
- PF3D7_0818400: rRNA-processing protein fcf1, putative
- PF3D7_0825500: protein KRI1, putative
- PF3D7_1226700: U3 small nucleolar RNA-interacting protein 2, putative
- PF3D7_0602100
- PF3D7_1108400
- PF3D7_1317900: nucleolar complex protein 4, putative
- PF3D7_1231500: mitosis protein dim1, putative
- PF3D7_1415800: ribosomal RNA small subunit methyltransferase a1
- PF3D7_1249900: ribosomal RNA small subunit methyltransferase a2, putative
- PF3D7_1451900: ribosome biogenesis protein TSR1, putative
- PF3D7_0418700
- PF3D7_0420100: serine/threonine protein kinase RIO2
- PF3D7_1230900: serine/threonine protein kinase RIO1, putative
- PF3D7_1109400
- PF3D7_1138500: protein phosphatase 2C protein phosphatase PPM2
- PF3D7_1237600: periodic tryptophan protein 1, putative
- PF3D7_0630900: ATP-dependent RNA helicase HAS1
- PF3D7_0917600: pre-mRNA-splicing factor ATP-dependent RNA helicase PRP43, putative
- PF3D7_0819100: BRIX domain, putative
- PF3D7_0716100: protein SDA1, putative
- PF3D7_1107700: pescadillo homolog
- PF3D7_0526300: WD repeat-containing protein 55, putative
- PF3D7_0925200: ribosomal RNA-processing protein 8, putative
- PF3D7_1332800: eukaryotic translation initiation factor 6, putative
- PF3D7_1423000
- PF3D7_1445200: ATP-dependent RNA helicase MAK5, putative
- PF3D7_1354300: large subunit rRNA methyltransferase, putative
- PF3D7_0827000: ATP-dependent RNA helicase DBP10, putative
- PF3D7_0410700
- PF3D7_0528800: nuclear GTP-binding protein, putative
- PF3D7_0616700: ras GTPAse, putative
- PF3D7_0707900: ribosomal protein S8e, putative
- PF3D7_1419100: ATP-dependent RNA helicase ddx55
- PF3D7_1106300
- PF3D7_1367600: ribosome biogenesis protein MRT4, putative
- PF3D7_1028300: rRNA-processing protein EBP2, putative
- PF3D7_1126400: mediator of RNA polymerase II transcription subunit 21
- PF3D7_0721300
- PF3D7_0506100: 60s ribosomal subunit protein L24, putative
- PF3D7_1434500
- PF3D7_0816000: ribosome assembly protein RRB1, putative
- PF3D7_1146000: ribosome assembly protein 4, putative
- PF3D7_1129400: RNA (cytosine-C(5))-methyltransferase, putative
- PF3D7_1230600: RNA cytosine C(5)-methyltransferase, putative
- PF3D7_0729400: ribosome biogenesis protein BRX1 homolog, putative
- PF3D7_1227100
- PF3D7_1020000
- PF3D7_0630500: ribosome biogenesis protein YTM1, putative
- PF3D7_1124800: ribosome biogenesis regulatory protein, putative
- PF3D7_0612900: nucleolar GTP-binding protein 1, putative
- PF3D7_1466700: 60s ribosome subunit biogenesis protein nip7, putative
- PF3D7_1028400
- PF3D7_1241800
- PF3D7_1251500: ATP-dependent RNA helicase drs1, putative
- PF3D7_1405800
- PF3D7_0203700
- PF3D7_1431300: large subunit GTPase 1, putative
- PF3D7_0729300: 60S ribosomal export protein NMD3, putative
- PF3D7_1348300: elongation factor Tu, putative
- PF3D7_1020400: rRNA(cytosine-c(5))-methyltransferase, putative
- PF3D7_0627900: ribonuclease P protein subunit p29, putative
- PF3D7_1327200: ribonuclease P protein subunit RPR2, putative
- PF3D7_0709600: ribonucleases P/MRP protein subunit POP1, putative
- PF3D7_0615400: ribonuclease, putative
- PF3D7_0819000: ribonuclease, putative
- PF3D7_0410400: exosome complex component RRP4, putative
- PF3D7_1307000: exosome complex component RRP40, putative
- PF3D7_1427800: exosome complex exonuclease RRP41, putative
- PF3D7_1364500: exosome complex component RRP45, putative
- PF3D7_0521500: ribosomal large subunit pseudouridylate synthase, putative
- PF3D7_0914000: pseudouridylate synthase, putative
- PF3D7_1227900: RNA pseudouridylate synthase, putative
- PF3D7_0909400
- PF3D7_1337300: exoribonuclease, putative
- PF3D7_1449700
- PF3D7_0209200: exosome complex component MTR3, putative
- PF3D7_0906000
- PF3D7_1244800: translation machinery-associated protein 46, putative
- PF3D7_1220500: ribosome biogenesis protein TSR3, putative
- PF3D7_0524400
- PF3D7_1438000: eukaryotic translation initiation factor eIF2A, putative
- PF3D7_1121700: ABC transporter F family member 2 protein GCN20
- PF3D7_1413800: diphthamide biosynthesis protein 1, putative
- PF3D7_1429500: diphthamide biosynthesis protein 2, putative
- PF3D7_1442200: GTP-binding protein yiha2
- PF3D7_0513400: GTP-binding protein yiha1, yiha1
- PF3D7_0313500
- PF3D7_1459100: GTP-binding protein, putative
- PF3D7_1113500: GTP-binding protein, putative
- PF3D7_1032000: ribosome maturation factor RimM, putative
